# CEDNIK syndrome
KEGG disease H00799
Also called: Cerebral dysgenesis, neuropathy, ichthyosis, and palmoplantar keratoderma syndrome
Category: Congenital malformation

CEDNIK (Cerebral dysgenesis, neuropathy, ichthyosis and keratoderma) syndrome is a rare condition that shows severe developmental failure of the nervous system and the epidermis. Clinical manifestations include microcephaly, cerebral dysgenesis, facial dysmorphism, palmoplantar keratoderma, and ichthyosis. Decreased expression of SNAP29, a member of the SNARE family of proteins, is linked to abnormal lamellar granule maturation and abnormal epidermal differentiation.

## Genes
* SNAP29 (synaptosome associated protein 29)

## Pathways
* Autophagy - animal (hsa04140)
* SNARE interactions in vesicular transport (hsa04130)

## Networks
* Autophagy (nt06532)

## Classification
* Human diseases in ICD-11 classification > 20 Developmental anomalies > Multiple developmental anomalies or syndromes > LD27  Syndromes with skin or mucosal anomalies as a major feature
* Pathway-based classification of diseases > Cellular process > nt06532  Autophagy

## Cross-references
* ICD-11: LD27.2
* MeSH: C537943
* OMIM: 609528

## References
* Sprecher E et al. A mutation in SNAP29, coding for a SNARE protein involved in intracellular trafficking, causes a novel neurocutaneous syndrome characterized by cerebral dysgenesis, neuropathy, ichthyosis, and palmoplantar keratoderma. Am J Hum Genet 77:242-51 (2005) doi:10.1086/432556
* Fuchs-Telem D et al. CEDNIK syndrome results from loss-of-function mutations in SNAP29. Br J Dermatol 164:610-6 (2011) doi:10.1111/j.1365-2133.2010.10133.x
